Regulated entity: GABRA2
Type: protein
Organism: Homo sapiens
Identifier: P47869
Protein name: Gamma-aminobutyric acid receptor subunit alpha-2

Curated causal relations that act on it:
PCDH19 (Protocadherin-19) stabilizes GABRA2 by binding; target in GABA-A (a2-b1-g2) receptor.
  Evidence (PMID 29360992; Rattus norvegicus, pyramidal neuron): Here, we found that PCDH19 binds the alpha subunits of GABAAR and regulates its surface availability and currents in cultured hippocampal neurons. The PCDH19 gene (Xp22.1) encodes the cell-adhesion protein protocadherin-19 (PCDH19) and is responsible for a neurodevelopmental pathology characterized by female-limited epilepsy, cognitive impairment and autistic features, the pathogenic mechanisms of which remain to be elucidated. Here, we identified a new interaction between PCDH19 and GABAA receptor (GABAAR) alpha subunits in the rat brain. PCDH19 shRNA-mediated downregulation reduces GABAAR surface expression and affects the frequency and kinetics of miniature inhibitory postsynaptic currents (mIPSCs) in cultured hippocampal neurons.